Pathway: glycine biosynthesis
Organism: Thermosynechococcus vestitus (strain NIES-2133 / IAM M-273 / BP-1)

Class: Amino-acid biosynthesis

Sub-pathway: glycine from L-serine
Step 1 of 1: Serine hydroxymethyltransferase, gene glyA (tlr2127), UniProt Q8DH33, EC 2.1.2.1
  (6R)-5,10-methylene-5,6,7,8-tetrahydrofolate + glycine + H2O = (6S)-5,6,7,8-tetrahydrofolate + L-serine [RHEA:15481]
  Cofactors: pyridoxal 5'-phosphate
  Location: Cytoplasm
  Function: Catalyzes the reversible interconversion of serine and glycine with tetrahydrofolate (THF) serving as the one-carbon carrier. This reaction serves as the major source of one-carbon groups required for the biosynthesis of purines, thymidylate, methionine, and other important biomolecules. Also exhibits THF-independent aldolase activity toward beta-hydroxyamino acids, producing glycine and aldehydes, via a retro-aldol mechanism.
  Evidence for the pathway: by sequence model
